Pathway figure: TMBIM1 promotes proliferation and attenuates apoptosis in glioblastoma cells by targeting the p38 MAPK signalling pathway
Paper: TMBIM1 promotes proliferation and attenuates apoptosis in glioblastoma cells by targeting the p38 MAPK signalling pathway. Jiayang Cai, et al. Transl Oncol. 2022 May;19:101391. PMC8920937, F8
Text mining of the figure suggests these Homo sapiens genes: TMBIM1, BAD, CASP3, BAX

Caption: Mechanistic model for the TMBIM1 regulation of cell proliferation, apoptosis, cell cycle and TMZ resistance in GBM.
